# FAT4
Organism: Homo sapiens
Identifier: Q6V0I7
Protein name: Protocadherin Fat 4

Regulation collected from pathway and interaction resources:
DCHS1 (Protocadherin-16) acts on FAT4 [HINT, Ramilowski2015; PMID 36797229]
AR (Androgen receptor) regulates transcription of FAT4 [HTRIdb; PMID 20610535]
Binding partners, no direction known: ATXN1 [HPRD, SPIKE; PMID 16713569]; TNKS2 [ELM, LMPID; PMID 22153077]

Intercellular roles and location: adhesion, cell adhesion, cell surface, cell surface ligand, extracellular, intracellular, plasma membrane, plasma membrane transmembrane, receptor, secreted, transmembrane, transmembrane predicted